# UDP-N-acetyl-D-glucosamine + Thomsen-Friedenreich antigen <=> UDP + G13153
KEGG reaction R12705

[Equation]
UDP-N-acetyl-D-glucosamine + Thomsen-Friedenreich antigen <=> UDP + G13153

[Pathways]
Mucin type O-glycan biosynthesis (map00512)

[Orthologs]
beta-1,3-N-acetylglucosaminyltransferase 3 (B3GNT3, K07970): human B3GNT3
